# High-throughput cluster 38
Organism: Saccharomyces cerevisiae S288C
Source: YHTP2008, clusters from affinity purification and mass spectrometry

Subunits:
- COD1
- COD2
- COD3
- COD5
- COG5
- DOR1
- SEC34
- SEC35

Related known complex: Golgi transport complex